MNXR174742: monosaccharide-transporting ATPase

Reaction: alpha-L-glucose [side 1] + H(+) [side 1] + ADP [side 1] + phosphate [side 1] = alpha-L-glucose [side 2] + ATP [side 1] + H2O [side 1]
Mass and charge balanced. Transport between compartments.
EC numbers: 3.6.3.17 (Transferred entry: 7.5.2.8)

The same reaction in each source database:
- ModelSEED rxn18420 (monosaccharide-transporting ATPase; 3.6.3.17-RXN.ce.metaexp.CPD-3607_CPD-3607; ATP phosphohydrolase (monosaccharide-importing)): H2O [inside] + ATP [inside] + L-Glucose [outside] = ADP [inside] + Phosphate [inside] + H+ [inside] + L-Glucose [inside]
